Reaction: 3-methyl-2-oxopentanoate + Ferredoxin (oxidized form 4:2) + CoA = (2S)-2-methylbutanoyl-CoA + CO2 + Ferredoxin (reduced form 4:2)
Not balanced or not checked.

The same reaction in each source database:
- BiGG: CO2 CO2 + H+ + 2-Methylbutanoyl-CoA + Ferredoxin (reduced form 4:2) = (S)-3-Methyl-2-oxopentanoate + Coenzyme A + Ferredoxin (oxidized form 4:2)

Names: 3-methyl-2-oxopentanoate dehydrogenase (ferredoxin)

Source identifiers: BiGG VOR3b
MetaNetX MNXR105216
